MNXR164104: reaction in the MetaNetX namespace

Reaction: an excited state green fluorescent protein = a ground state green fluorescent protein + hnu
Not balanced or not checked.
Compounds:
- an excited state green fluorescent protein (MNXM1096801; metacycM:Excited-GFP)
- a ground state green fluorescent protein (MNXM1096806; metacycM:GFP)
- hnu (MNXM517; chebi:30212)

The same reaction in each source database:
- MetaCyc RXN-18865: an excited state green fluorescent protein => a ground state green fluorescent protein + hν
